# sdiA

Organism: Escherichia coli K-12 MG1655
Source: RegulonDB 14.5
Location: 1996110-1996832, reverse strand
Promoter sequences: the transcription start is the capital letter

Genes in order:
1. sdiA (b1916): DNA-binding transcriptional dual regulator SdiA

Transcription units:
- sdiA; repressed by Nac. Weak evidence, PMID 18560382, 19783745.
- sdiA, from promoter sdiAp2 (sigma70), start -65 from sdiA, sequence aatgcgatggcttgcaaaagtaattcattgcctgaataatataaattatatataaatcttAtttatgtgatagtttgaatt. Weak evidence, PMID 21908661.
- sdiA, from promoter sdiAp1 (sigma70), start -85 from sdiA, sequence actcattaataacataagagaatgcgatggcttgcaaaagtaattcattgcctgaataatAtaaattatatataaatctta. Weak evidence, PMID 21908661.
- sdiA, from promoter sdiAp3 (sigma70), start -35 from sdiA, sequence cctgaataatataaattatatataaatcttatttatgtgatagtttgaattatcattataAatgatactcactctcagggg. Weak evidence, PMID 21908661.
- sdiA, from promoter sdiAp4 (sigma70), start -25 from sdiA, sequence ataaattatatataaatcttatttatgtgatagtttgaattatcattataaatgatactcActctcaggggcgttgcggtt. Weak evidence, PMID 21908661.
- sdiA, from promoter sdiAp2b, start -61 from sdiA, sequence cgatggcttgcaaaagtaattcattgcctgaataatataaattatatataaatcttatttAtgtgatagtttgaattatca. Weak evidence, PMID 21908661.
- sdiA, from promoter sdiAp1b (sigma70), start -78 from sdiA, sequence aataacataagagaatgcgatggcttgcaaaagtaattcattgcctgaataatataaattAtatataaatcttatttatgt. Weak evidence, PMID 21908661.
